Wnt/Beta-catenin pathway
Ginseng-derived compounds as potential anticancer agents targeting cancer stem cells. Ji-Sun Lee, et al. J Ginseng Res. 2024 Mar 12;48(3). PMC11068999, F2

The Wnt/β-catenin pathway. In the absence of Wnt ligands, the AXIN, GSK-3β, and APC degradation complex phosphorylates β-catenin and β-TrCP ubiquitinates β-catenin, resulting in proteasome-mediated degradation. A repressive complex (TCF/LEF and Groucho) represses target genes in the absence of β-catenin. When Wnt ligands bind to the Wnt receptor (FZD) and its co-receptor (LRP), β-catenin is liberated from the degradation complex and translocates to the nucleus, where it replaces Groucho and forms an active complex with TCF/LEF to activate the target genes. Ginsenosides (Rg1, Rg3, Rh2) decrease the protein level of β-catenin

Candidate Homo sapiens genes, from OCR of the figure and alias matching: RB1, CTNNB1, APC
